HMT1 (SGD:S000000238)
Organism: Saccharomyces cerevisiae S288C
Type: Gene Ontology causal activity model

Annotated activities:
- HMT1 acts in negative regulation of termination of DNA-templated transcription [PMID 20053728]
- HMT1 acts in mRNA export from nucleus [PMID 8668183]
- HMT1 acts in positive regulation of transcription elongation by RNA polymerase II [PMID 20053728]
- HMT1 acts in folic acid biosynthetic process [PMID 31515157]
- HMT1 has protein-arginine omega-N asymmetric methyltransferase activity [PMID 8647869]
- HMT1 has protein-arginine omega-N monomethyltransferase activity [PMID 8647869]
Other statements:
- HMT1 (located in nucleus) [PMID 8668183]